RAB6A (Homo sapiens): relations recorded in Comparative Toxicogenomics Database
Gene-to-gene relations here were derived automatically, often by joining two papers through a shared chemical. They need not mean that one gene acts on the other.

RAB6A has its expression controlled by INS [PMID 28628672]; NOG [PMID 27188386].
RAB6A has its state changed by AQP7 [PMID 11972053, 32406909]; AQP9 [PMID 11972053, 19341753, 32406909]; AS3MT [PMID 28537708, 32406909]; CTSL [PMID 23968587, 32406909]; GSTO1 [PMID 16930657, 32406909]; PNP [PMID 12928150, 19248796, 32406909]; SLCO1B1 [PMID 16479312, 32406909].
RAB6A is affected by (-)-epigallocatechin 3-gallate [PMID 31195006]; 3-isobutyl-1-methyl-7H-xanthine [PMID 28628672]; Bisphenol B [PMID 34186270]; L-ascorbic acid [PMID 16443354]; Nicotine [PMID 12588870]; Risedronic acid [PMID 16619218]; all-trans-retinoic acid [PMID 15498508, 16443354]; aristolochic acid A [PMID 33212167]; arsenite(3-) [PMID 32406909]; benzo[e]pyrene [PMID 30157460]; bisphenol A [PMID 25181051, 30903817, 37567409]; bisphenol F [PMID 28628672, 34186270]; cadmium atom [PMID 35301059]; caffeine [PMID 35688186]; cobalt dichloride [PMID 19376846]; copper(II) sulfate [PMID 19549813]; coumestrol [PMID 19167446]; decabromodiphenyl ether [PMID 31675489]; dexamethasone [PMID 28628672]; dibenzo[a,l]pyrene [PMID 15735009]; dorsomorphin [PMID 27188386]; doxorubicin [PMID 29803840]; hydralazine [PMID 17183730]; indometacin [PMID 28628672]; ivermectin [PMID 32959892].
RAB6A is affected by lead(0) [PMID 28903495]; megestrol acetate [PMID 16939895]; methapyrilene [PMID 30157460]; methylmercury chloride [PMID 28001369]; paracetamol [PMID 22230336]; phenylmercury acetate [PMID 26272509, 27188386]; ribonucleotide; sodium arsenite [PMID 34032870]; succimer [PMID 26378955]; tamibarotene [PMID 15498508]; valproic acid [PMID 17183730]; vorinostat [PMID 27188386]; zoledronic acid [PMID 20977926].
RAB6A is in a complex with G3BP1.